Curated chemical-gene interactions, Comparative Toxicogenomics Database
Organism: Oplegnathus fasciatus

The compound results in increased expression of mRNA:
- CASP3A, SOD2 (PMID 27299659)

The compound results in increased expression of protein:
- CASP3A, SOD1 (PMID 27299659)

Effects on cell and tissue processes:
- the compound results in increased lipid oxidation, in Plasma (PMID 27299659)
- [the compound results in increased lipid oxidation] which results in increased abundance of Lipid Peroxides, in Plasma (PMID 27299659)
- the compound results in decreased melatonin biosynthetic process, in Plasma (PMID 27299659)
- the compound results in increased positive regulation of apoptotic process, in Liver (PMID 27299659)
- the compound results in increased positive regulation of hydrogen peroxide biosynthetic process, in Plasma (PMID 27299659)
- the compound results in decreased positive regulation of immunoglobulin production, in Plasma (PMID 27299659)
- the compound results in increased positive regulation of superoxide dismutase activity, in Plasma (PMID 27299659)

Compound: bisphenol A (MeSH C006780)
